Organism: Neisseria meningitidis serogroup C (strain 053442)

Sub-pathway: L-arginine from L-ornithine and carbamoyl phosphate
Step 2 of 3: Argininosuccinate synthase, gene argG (NMCC_2087), UniProt A9M4B1, EC 6.3.4.5
  L-citrulline + L-aspartate + ATP = 2-(N(omega)-L-arginino)succinate + AMP + diphosphate + H(+) [RHEA:10932]
  Location: Cytoplasm
  Evidence for the pathway: by sequence model
Step 3 of 3: Argininosuccinate lyase, gene argH (NMCC_0585), UniProt A9M2R4, EC 4.3.2.1
  2-(N(omega)-L-arginino)succinate = fumarate + L-arginine [RHEA:24020]
  Location: Cytoplasm
  Evidence for the pathway: by sequence model

Sub-pathway: N(2)-acetyl-L-ornithine from L-glutamate
Step 2 of 4: Acetylglutamate kinase, gene argB (NMCC_0992), UniProt A9LYZ5, EC 2.7.2.8
  N-acetyl-L-glutamate + ATP = N-acetyl-L-glutamyl 5-phosphate + ADP [RHEA:14629]
  Location: Cytoplasm
  Evidence for the pathway: by sequence model
Step 3 of 4: N-acetyl-gamma-glutamyl-phosphate reductase, gene argC (NMCC_0439), UniProt A9M1W9, EC 1.2.1.38
  N-acetyl-L-glutamate 5-semialdehyde + phosphate + NADP(+) = N-acetyl-L-glutamyl 5-phosphate + NADPH + H(+) [RHEA:21588]
  Location: Cytoplasm
  Function: Catalyzes the NADPH-dependent reduction of N-acetyl-5-glutamyl phosphate to yield N-acetyl-L-glutamate 5-semialdehyde.
  Evidence for the pathway: by sequence model

Pathway: L-arginine biosynthesis (amino-acid biosynthesis) in Neisseria meningitidis serogroup C (strain 053442).
